A drug

[Properties]
Formula: C9H15NO2. HCl
Exact mass: 205.0870
Mol weight: 205.68

[Efficacy]
Miotic, Muscarinic acetylcholine receptor agonist

[Targets]
CHRM1

[Pathways of the targets]
Neuroactive ligand-receptor interaction (hsa04080)
Neuroactive ligand signaling (hsa04082)
Cholinergic synapse (hsa04725)

[Class]
Neuropsychiatric agent
DG01490  Muscarinic cholinergic receptor agonist

This drug is Aceclidine hydrochloride.
KEGG drug D13152
Also called: Vizz (TN)

[Classification]
Anatomical Therapeutic Chemical (ATC) classification > S SENSORY ORGANS > S01 OPHTHALMOLOGICALS > S01E ANTIGLAUCOMA PREPARATIONS AND MIOTICS > S01EB Parasympathomimetics > S01EB08 Aceclidine
USP drug classification > Ophthalmic Agents > Ophthalmic Agents, Other > Aceclidine
Drug groups > Neuropsychiatric agent > DG01490  Muscarinic cholinergic receptor agonist > DG03358  Aceclidine
Target-based classification of drugs > G Protein-coupled receptors > Rhodopsin family > Acetylcholine (muscarinic) > CHRM1
New drug approvals in the USA [br08319.html] > New molecular entities and new therapeutic biological products
New drug approvals in the USA, Europe and Japan [br08328.html] > Approval dates by FDA, EMA and PMDA

[Comment]
Treatment of presbyopia
ATC code: S01EB08
Chemical structure group: DG03358
Product (DG03358): D13152<US>

[Cross-references]
CAS: 6109-70-2
PubChem: 518520872
